Candidate Homo sapiens genes, from OCR of the figure and alias matching: IDH1, IDH2, TET1, TET2, ME3, PLOD1, PLOD2, PLOD3
Candidate Mus musculus genes, from OCR of the figure and alias matching: Idh1, Idh2, Tet1, Tet2, Me3, Plod1, Plod2, Plod3, Hif1a

Caption: Schematic representation of the mutIDH1 and mutIDH2 pathways and molecular mechanisms related to oncogenesis. The neomorphic enzyme, mutIDH1/2, converts the wild-type IDH product, α-ketoglutarate, to the oncometabolite, 2-hydroxyglutarate (2HG) both in the cytosol and in the mitochondria. 2HG competitively inhibits α-ketoglutarate-dependent dioxygenases both in the cytosol and in the nucleus. 2HG-mediated inhibition of the activity of Ten-Eleven Translocation (TET) enzymes and histone lysine demethylases (KDM) result in global epigenetic modifications on DNA and histones, respectively, resulting in a hypermethylator phenotype. Inhibition of prolyl hydroxylases and lysyl hydroxylases (such as PLOD1-3) interferes with both collagen maturation and with the degradation pathway of Hypoxia-Inducible Factor 1α (HIF-1α), thereby post-translationally stabilizing HIF-1α. Additionally, ALKBH, responsible for repair of oxidative DNA damage, is also inhibited by 2HG, an effect which potentially introduces risk for increased mutational burden.
Paper: Mutant Isocitrate Dehydrogenase Inhibitors as Targeted Cancer Therapeutics. Danielle Golub, et al. Front Oncol. 2019;9:417. PMC6534082, F1
Pathway figure: The mutIDH1 and mutIDH2 pathways and molecular mechanisms related to oncogenesis
